Organism: Cronobacter sakazakii (strain ATCC BAA-894) (Enterobacter sakazakii)

Member: L-rhamnose mutarotase, gene rhaM (ESA_03852), UniProt A7ML65, EC 5.1.3.32
  alpha-L-rhamnose = beta-L-rhamnose [RHEA:25584]
  Location: Cytoplasm
  Function: Involved in the anomeric conversion of L-rhamnose.
  Evidence for the pathway: by sequence model

Pathway: L-rhamnose metabolism (carbohydrate metabolism) in Cronobacter sakazakii (strain ATCC BAA-894) (Enterobacter sakazakii).
